# cellulose degradation  locus of Cytophaga hutchinsonii ATCC 33406 (PUL0671)

Experimentally studied polysaccharide utilization locus (dbCAN-PUL).
Substrate: cellulose
Direction: degradation 
Organism: Cytophaga hutchinsonii ATCC 33406
Genome: NC_008255.1, 1051545-1060308
Loci: CHU_RS04470-CHU_RS04490 (CHU_0919-CHU_0924)
Evidence: gene deletion mutant and growth assay, enzyme activity assay, Western blot, qPCR
PMID: 34731049
Paper: A Type IX Secretion System Substrate Involved in Crystalline Cellulose Degradation by Affecting Crucial Cellulose Binding Proteins in Cytophaga hutchinsonii. 34731049, Appl Environ Microbiol. 2022 Jan 25;88(2):e0183721. doi: 10.1128/AEM.01837-21. Epub 2021 Nov 3.

Cytophaga hutchinsonii is an abundant soil cellulolytic bacterium that uses a unique cellulose degradation mechanism different from those that involve free cellulases or cellulosomes. Though several proteins have been identified as important for cellulose degradation, the mechanism used by C. hutchinsonii to digest crystalline cellulose remains a mystery. In this study, chu_0922 was identified by insertional mutation and gene deletion as an important gene locus indispensable for crystalline cellulose utilization. Deletion of chu_0922 resulted in defects in crystalline cellulose utilization. The Delta0922 mutant completely lost the ability to grow on crystalline cellulose, even with extended incubation, and selectively utilized the amorphous region of cellulose, leading to increased crystallinity. As a protein secreted by the type IX secretion system (T9SS), CHU_0922 was found to be located on the outer membrane, and the outer membrane localization of CHU_0922 relied on the T9SS. Comparative analysis of the outer membrane proteins revealed that the abundance of several cellulose-binding proteins, including CHU_1276, CHU_1277, and CHU_1279, was reduced in the Delta0922 mutant. Further study showed that CHU_0922 is crucial for the full expression of the gene cluster containing chu_1276, chu_1277, chu_1278, chu_1279, and chu_1280 (cel9C), which is essential for cellulose utilization. Moreover, CHU_0922 is required for the cell surface localization of CHU_3220, a cellulose-binding protein that is essential for crystalline cellulose utilization. Our study provides insights into the complex system that C. hutchinsonii uses to degrade crystalline cellulose. IMPORTANCE The widespread aerobic cellulolytic bacterium Cytophaga hutchinsonii, belonging to the phylum Bacteroidetes, utilizes a novel mechanism to degrade crystalline cellulose. No genes encoding proteins specialized in loosening or disruption the crystalline structure of cellulose were identified in the genome of C. hutchinsonii, except for chu_3220 and chu_1557. The crystalline cellulose degradation mechanism remains enigmatic. This study identified a new gene locus, chu_0922, encoding a typical T9SS substrate that is essential for crystalline cellulose degradation. Notably, CHU_0922 is crucial for the normal transcription of chu_1276, chu_1277, chu_1278, chu_1279, and chu_1280 (cel9C), which play important roles in the degradation of cellulose. Moreover, CHU_0922 participates in the cell surface localization of CHU_3220. These results demonstrated that CHU_0922 plays a key role in the crystalline cellulose degradation network. Our study will promote the uncovering of the novel cellulose utilization mechanism of C. hutchinsonii.

Genes in order:

CHU_RS04470, 1-1617 (-): transporter, TC 1.B.23.4.2
CHU_RS18795, 1607-2143 (-): transporter, TC 9.B.18.1.1
CHU_RS04475, 2046-2852 (-): hypothetical protein
CHU_RS04480, 3084-5276 (-): T9SS type A sorting domain-containing protein
CHU_RS04485, 5293-6069 (-): PASTA domain-containing protein
CHU_RS04490, 6071-8764 (-): D-alanine--D-alanine ligase